Clathrin subunits
Organism: Homo sapiens
Source: HGNC, mainclass

Members (4):
1. CLTA, CLTB, CLTC, CLTCL1